Pathway: galactose metabolism
Organism: Thermotoga maritima (strain ATCC 43589 / DSM 3109 / JCM 10099 / NBRC 100826 / MSB8)

Class: Carbohydrate metabolism

Member: Galactokinase, gene galK (TM_1190), UniProt P56838, EC 2.7.1.6
  alpha-D-galactose + ATP = alpha-D-galactose 1-phosphate + ADP + H(+) [RHEA:13553]
  Location: Cytoplasm
  Function: Catalyzes the transfer of the gamma-phosphate of ATP to D-galactose to form alpha-D-galactose-1-phosphate (Gal-1-P).
  Evidence for the pathway: by sequence model
Member: Galactose-1-phosphate uridylyltransferase, gene galT (TM_1191), UniProt O33836, EC 2.7.7.12
  alpha-D-galactose 1-phosphate + UDP-alpha-D-glucose = alpha-D-glucose 1-phosphate + UDP-alpha-D-galactose [RHEA:13989]
  Cofactors: Zn(2+)
